Reaction: 4-Methoxybenzoyl-CoA (MNXM166401) + H2O (WATER) = 4-methoxybenzoate (MNXM3183) + CoA (MNXM727276)
Not balanced or not checked.
Compounds:
- 4-Methoxybenzoyl-CoA (MNXM166401; sabiorkM:28112)
- H2O (WATER; mnx:WATER), H2O, charge 0, SMILES [H]O[H]
- 4-methoxybenzoate (MNXM3183; chebi:16639), C8H7O3, charge -1, SMILES COC1=CC=C(C(=O)[O-])C=C1
- CoA (MNXM727276; chebi:57287), C21H32N7O16P3S, charge -4, SMILES CC(C)(COP(=O)([O-])OP(=O)([O-])OC[C@H]1O[C@@H](N2C=NC3=C2N=CN=C3N)[C@H](O)[C@@H]1OP(=O)([O-])[O-])[C@@H](O)C(=O)NCCC(=O)NCCS

The same reaction in each source database:
- SABIO-RK: H2O + 4-Methoxybenzoyl-CoA = Coenzyme A + 4-Methoxybenzoate

Names: 4-hydroxybenzoyl-CoA thioesterase
EC numbers: 3.1.2.23 (4-hydroxybenzoyl-CoA thioesterase)
Source identifiers: SABIO-RK 12894
MetaNetX MNXR131572
